yeast-GEM: Transport [m, v]
Organism: Saccharomyces cerevisiae S288C
1 reaction and 2 genes.

1. Zinc transporter YKE4
   Zn(2+) [mitochondrion] <-> Zn(2+) [vacuole]
   Genes: ZRC1 or COT1
   Note: added after new annotation (PR #142)

Genes: ZRC1, COT1